Copper Sulfate
Oryzias latipes, Comparative Toxicogenomics Database, MeSH D019327

Effects on cell and tissue processes:
- [Copper Sulfate affects embryo development] which affects bone development, in Embryo, Nonmammalian, Spine (PMID 39779229)
- Copper Sulfate affects embryo development, in Embryo, Nonmammalian (PMID 39779229)
- [Copper Sulfate affects embryo development] which affects heart development, in Embryo, Nonmammalian, Heart (PMID 39779229)
